Nucleotide Salvage Pathway in Escherichia coli O103:H2 str. 12009
Subsystem of iECO103_1326, a genome-scale metabolic model of Escherichia coli O103:H2 str. 12009. It holds 138 reactions and 76 genes.

- 2',3'-Cyclic UMP + H2O → 3 UMP + H+ in the periplasm. 2',3'-cyclic-nucleotide phosphodiesterase (UMP) (periplasm) (EC 3.1.4.16), encoded by cpdB. Rhea 27879, 27881; KEGG R03538; MetaNetX MNXR94723.
- 3 UMP + H2O → Phosphate + Uridine in the periplasm. 3'-nucleotidase (UMP) (periplasm) (EC 3.1.3.6), encoded by cpdB. Rhea 27891, 27890; KEGG R01877; MetaNetX MNXR94932.
- 2',3'-Cyclic CMP + H2O → 3 CMP + H+ in the periplasm. 2',3'-cyclic-nucleotide phosphodiesterase (CMP) (periplasm) (EC 3.1.4.16), encoded by cpdB. Rhea 27882, 27884; KEGG R03929; MetaNetX MNXR94724.
- 3 CMP + H2O → Cytidine + Phosphate in the periplasm. 3'-nucleotidase (CMP) (periplasm) (EC 3.1.3.6), encoded by cpdB. Rhea 27895, 27897; KEGG R02370; MetaNetX MNXR94934.
- 2',3'-Cyclic AMP + H2O → 3 AMP + H+ in the periplasm. 2',3'-cyclic-nucleotide phosphodiesterase (AMP) (periplasm) (EC 3.1.4.16), encoded by cpdB. Rhea 27886, 27887; KEGG R03537; MetaNetX MNXR94722.
- 3 AMP + H2O → Adenosine + Phosphate in the periplasm. 3'-nucleotidase (AMP) (periplasm) (EC 3.1.3.6), encoded by cpdB. Rhea 27901, 27899; KEGG R01562; MetaNetX MNXR94935.
- 2',3'-Cyclic GMP + H2O → Guanosine 3 phosphate + H+ in the periplasm. 2',3'-cyclic-nucleotide phosphodiesterase (GMP) (periplasm) (EC 3.1.4.16), encoded by cpdB. Rhea 27858, 27860; KEGG R05135; MetaNetX MNXR94725.
- Guanosine 3 phosphate + H2O → Guanosine + Phosphate in the periplasm. 3'-nucleotidase (GMP) (periplasm) (EC 3.1.3.6), encoded by cpdB. Rhea 27864, 27865; KEGG R02148; MetaNetX MNXR94936.
- AMP + ATP ⇌ 2 ADP in the cytosol. Adenylate kinase (EC 2.7.4.3), encoded by adk. Rhea 12975, 12973; KEGG R00127; MetaNetX MNXR95450.
- AMP + GTP ⇌ ADP + GDP in the cytosol. Adentylate kinase (GTP) (EC 2.7.4.10, 2.7.4.4), encoded by adk. Rhea 29865, 29863; MetaNetX MNXR95452.
- ATP → CAMP + Diphosphate in the cytosol. Adenylate cyclase (EC 4.6.1.1), encoded by cyaA. Rhea 15389, 15390; KEGG R00089; MetaNetX MNXR95444.
- ADPribose + H2O → AMP + 2 H+ + Alpha-D-Ribose 5-phosphate in the cytosol. ADPribose diphosphatase (EC 3.6.1.13), encoded by nudE or nudF. MetaNetX MNXR95480.
- AMP + H2O → Adenine + Alpha-D-Ribose 5-phosphate in the cytosol. AMP nucleosidase (EC 3.2.2.4), encoded by amn. MetaNetX MNXR95827.
- Adenine + H2O + H+ → Hypoxanthine + Ammonium in the cytosol. Adenine deaminase (EC 3.5.4.2), encoded by ade. Rhea 23690, 23689; KEGG R01244; MetaNetX MNXR95443.
- H2O + Hypoxanthine + NAD+ → H+ + NADH + Xanthine in the cytosol. Hypoxanthine dehydrogenase (EC 1.17.1.4), encoded by xdhA and xdhB and xdhC. Rhea 24671, 24672; KEGG R01768; MetaNetX MNXR100747.
- Phosphate + Xanthosine ⇌ Alpha-D-Ribose 1-phosphate + Xanthine in the cytosol. Purine-nucleoside phosphorylase (Xanthosine) (EC 2.4.2.1, 2.4.2.-), encoded by xapA. Rhea 27639, 27638; KEGG R02297; MetaNetX MNXR103349.
- Adenosine + Phosphate ⇌ Adenine + Alpha-D-Ribose 1-phosphate in the cytosol. Purine-nucleoside phosphorylase (Adenosine) (EC 2.4.2.1), encoded by deoD. Rhea 27644, 27645; KEGG R01561; MetaNetX MNXR103343.
- Adenine + 5-Phospho-alpha-D-ribose 1-diphosphate → AMP + Diphosphate in the cytosol. Adenine phosphoribosyltransferase (EC 2.4.2.8, 2.4.2.7), encoded by apt. Rhea 16610, 16612; KEGG R00190; MetaNetX MNXR95482.
- Deoxyadenosine + Phosphate ⇌ 2-Deoxy-D-ribose 1-phosphate + Adenine in the cytosol. Purine-nucleoside phosphorylase (Deoxyadenosine) (EC 2.4.2.1), encoded by deoD. Rhea 27743, 27742; KEGG R02557; MetaNetX MNXR103344.
- Deoxyuridine + Phosphate ⇌ 2-Deoxy-D-ribose 1-phosphate + Uracil in the cytosol. Deoxyuridine phosphorylase (EC 2.4.2.3, 2.4.2.1, 2.4.2.4, 2.4.2.2), encoded by deoA or deoD. Rhea 22825, 22824; KEGG R02484; MetaNetX MNXR97818.
- Deoxyguanosine + Phosphate ⇌ 2-Deoxy-D-ribose 1-phosphate + Guanine in the cytosol. Purine-nucleoside phosphorylase (Deoxyguanosine) (EC 2.4.2.1, 2.4.2.4), encoded by xapA or deoD. Rhea 27741, 27738; KEGG R01969; MetaNetX MNXR103346.
- Deoxyinosine + Phosphate ⇌ 2-Deoxy-D-ribose 1-phosphate + Hypoxanthine in the cytosol. Purine-nucleoside phosphorylase (Deoxyinosine) (EC 2.4.2.1, 2.4.2.4), encoded by xapA or deoD. Rhea 27750, 27751; KEGG R02748; MetaNetX MNXR103348.
- Phosphate + Thymidine ⇌ 2-Deoxy-D-ribose 1-phosphate + Thymine in the cytosol. Thymidine phosphorylase (EC 2.4.2.4, 2.4.2.2), encoded by deoA. Rhea 16040, 16038; KEGG R01570; MetaNetX MNXR104887.
- Hypoxanthine + 5-Phospho-alpha-D-ribose 1-diphosphate → IMP + Diphosphate in the cytosol. Hypoxanthine phosphoribosyltransferase (Hypoxanthine) (EC 2.4.2.8), encoded by gpt or hpt. Rhea 17976, 17974; KEGG R01132; MetaNetX MNXR100752.
- H2O + IMP → Inosine + Phosphate in the cytosol. 5'-nucleotidase (IMP) (EC 3.1.3.5, 3.1.3.99), encoded by surE. Rhea 27721, 27718; KEGG R01126; MetaNetX MNXR102030.
- H2O + Inosine → Hypoxanthine + D-Ribose in the cytosol. Inosine hydrolase (EC 3.2.2.8, 3.2.2.2, 3.2.2.1), encoded by rihC. Rhea 16658, 16657; KEGG R01770; MetaNetX MNXR100844.
- Inosine + Phosphate ⇌ Hypoxanthine + Alpha-D-Ribose 1-phosphate in the cytosol. Purine-nucleoside phosphorylase (Inosine) (EC 2.4.2.15, 2.4.2.1), encoded by xapA or deoD. Rhea 27649, 27647; KEGG R01863; MetaNetX MNXR103347.
- Guanosine + Phosphate ⇌ Guanine + Alpha-D-Ribose 1-phosphate in the cytosol. Purine-nucleoside phosphorylase (Guanosine) (EC 2.4.2.15, 2.4.2.1), encoded by xapA or deoD. Rhea 13236, 13234; KEGG R02147; MetaNetX MNXR103345.
- Guanine + H2O + H+ → Ammonium + Xanthine in the cytosol. Guanine deaminase (EC 3.5.4.3), encoded by guaD. Rhea 14665, 14667; KEGG R01676; MetaNetX MNXR100464.
- 5-Phospho-alpha-D-ribose 1-diphosphate + Xanthine → Diphosphate + Xanthosine 5'-phosphate in the cytosol. Xanthine phosphoribosyltransferase (EC 2.4.2.8, 2.4.2.22), encoded by gpt. Rhea 10800, 10803; KEGG R02142; MetaNetX MNXR105243.
- H2O + Xanthosine 5'-phosphate → Phosphate + Xanthosine in the cytosol. 5'-nucleotidase (XMP) (EC 3.1.3.5), encoded by surE. Rhea 28532, 28530; KEGG R02719; MetaNetX MNXR102029.
- H2O + Xanthosine → D-Ribose + Xanthine in the cytosol. Xanthosine hydrolase (EC 3.2.2.1), encoded by rihC. Rhea 27994, 27995; KEGG R02143; MetaNetX MNXR105245.
- H2O + NAD+ + Xanthine → H+ + NADH + Urate in the cytosol. Xanthine dehydrogenase (EC 1.17.1.4), encoded by xdhA and xdhB and xdhC. Rhea 16669, 16670; KEGG R02103; MetaNetX MNXR105225.
- Guanine + 5-Phospho-alpha-D-ribose 1-diphosphate → GMP + Diphosphate in the cytosol. Guanine phosphoribosyltransferase (EC 2.4.2.8, 2.4.2.7, 2.4.2.22), encoded by gpt or hpt. Rhea 25427, 25426; KEGG R01229; MetaNetX MNXR100409.
- ATP + GMP ⇌ ADP + GDP in the cytosol. Guanylate kinase (GMP:ATP) (EC 2.7.4.8), encoded by gmk. Rhea 20783, 20782; KEGG R00332; MetaNetX MNXR100144.
- GMP + H2O → Guanosine + Phosphate in the cytosol. 5'-nucleotidase (GMP) (EC 3.1.3.5), encoded by surE. Rhea 27715, 27716; KEGG R01227; MetaNetX MNXR100381.
- ATP + Guanosine → ADP + GMP + H+ in the cytosol. Guanosine kinase (EC 2.7.1.73), encoded by gsk. Rhea 27711, 27710; KEGG R01228; MetaNetX MNXR100432.
- Phosphate + Uridine ⇌ Alpha-D-Ribose 1-phosphate + Uracil in the cytosol. Pyrimidine-nucleoside phosphorylase (uracil) (EC 2.4.2.3, 2.4.2.2), encoded by udp. Rhea 24391, 24388; KEGG R01876; MetaNetX MNXR103377.
- 5,6-dihydrouracil + NAD+ ⇌ H+ + NADH + Uracil in the cytosol. Dihydrouracil dehydrogenase (NAD) (EC 1.3.1.1), encoded by yeiA and yeiT. Rhea 20189, 20192; KEGG R00977; MetaNetX MNXR97816.
- H+ + NADH + O2 + Uracil → NAD+ + Ureidoacrylate peracid in the cytosol. Pyrimidine oxygenase, encoded by ycdM and ycdH. MetaNetX MNXR103383.
- H2O + Ureidoacrylate peracid → Carbamate + H+ + Peroxyaminoacrylate in the cytosol. Peroxyureidoacrylate hydrolase (EC 3.5.1.110), encoded by ycdL. Rhea 31592, 31594; KEGG R09947; MetaNetX MNXR105143.
- Carbamate + 2 H+ → CO2 + Ammonium in the cytosol. Carbamate deaminase (EC 4.2.1.104, 3.5.1.110), spontaneous (no gene). Rhea 15652, 15651; KEGG R07316; MetaNetX MNXR96481.
- NADH + Peroxyaminoacrylate → 3-Aminoacrylate + H2O + NAD+ in the cytosol. Peroxyaminoacrylate reductase, encoded by ycdK. MetaNetX MNXR103056.
- 3-Aminoacrylate + H2O + H+ → Malonate semialdehyde + Ammonium in the cytosol. 3-aminoacrylate hydrolase (EC 3.5.1.-), encoded by rarA. Rhea 34948, 34947; KEGG R09983; MetaNetX MNXR94854.
- H+ + Malonate semialdehyde + NADPH → 3-Hydroxypropanoate + NADP+ in the cytosol. Malonic semialdehyde reductase (EC 1.1.1.298, 1.1.1.-), encoded by ycdI or ydfG. Rhea 26439, 26438; KEGG R09289; MetaNetX MNXR101737.
- 5-Phospho-alpha-D-ribose 1-diphosphate + Uracil → Diphosphate + UMP in the cytosol. Uracil phosphoribosyltransferase (EC 2.4.2.9), encoded by upp. Rhea 13018, 13019; KEGG R00966; MetaNetX MNXR105142.
- H2O + UMP → Phosphate + Uridine in the cytosol. 5'-nucleotidase (UMP) (EC 3.1.3.5), encoded by surE or yjjG. Rhea 29362, 29360; KEGG R00963; MetaNetX MNXR102032.
- GTP + Uridine → GDP + H+ + UMP in the cytosol. Uridine kinase (GTP:Uridine) (EC 2.7.1.48), encoded by udk. Rhea 27650, 27651; KEGG R00968; MetaNetX MNXR105163.
- ATP + UMP ⇌ ADP + UDP in the cytosol. UMP kinase (EC 2.7.4.4, 2.7.4.22, 2.7.4.14), encoded by cmk or pyrH. Rhea 24400, 24402; KEGG R00158; MetaNetX MNXR105118.
- ATP + Inosine → ADP + H+ + IMP in the cytosol. Insosine kinase (EC 2.7.1.73), encoded by gsk. Rhea 21142, 21143; KEGG R01131; MetaNetX MNXR100845.
- 2 ATP + H+ → P1,P4-Bis(5'-adenosyl) tetraphosphate + Diphosphate in the cytosol. Ap4A synthetase (EC 2.7.7), encoded by lysS. Rhea 34936, 34935; MetaNetX MNXR95858.
- P1,P4-Bis(5'-adenosyl) tetraphosphate + H2O → 2 ADP + 2 H+ in the cytosol. Ap4A hydrolase (EC 3.6.1.41), encoded by apaH. Rhea 24254, 24253; KEGG R00125; MetaNetX MNXR95856.
- P1,P5-Bis(5'-adenosyl) pentaphosphate + H2O → ADP + ATP + 2 H+ in the cytosol. Ap5A hydrolase (EC 3.6.1.61), encoded by apaH. Rhea 30528, 30530; KEGG R09880; MetaNetX MNXR95859.
- ATP + H2O + H+ → ITP + Ammonium in the cytosol. ATP amine hydrolysis (spontaneous) (EC 3.5.4.17, 3.5.4.18), spontaneous (no gene). Rhea 13038, 13040; KEGG R00088; MetaNetX MNXR96130.
- AMP + ITP ⇌ ADP + IDP in the cytosol. Adentylate kinase (ITP), encoded by adk. Rhea 29868, 29870; MetaNetX MNXR95453.
- H2O + ITP → H+ + IDP + Phosphate in the cytosol. Nucleoside-triphosphatase (ITP) (EC 3.6.1.5), encoded by rsgA or yjjX. Rhea 28331, 28332; KEGG R00719; MetaNetX MNXR100892.
- H2O + ITP → H+ + IMP + Diphosphate in the cytosol. Nucleoside triphosphate pyrophosphorylase (itp) (EC 3.6.1.8, 3.6.1.-, 3.6.1.9), encoded by yggV. Rhea 29399, 29402; KEGG R00720; MetaNetX MNXR102056.
- CMP + H2O → Cytosine + Alpha-D-Ribose 5-phosphate in the cytosol. CMP nucleosidase (EC 3.2.2.10), no gene assigned. MetaNetX MNXR96804.
- Cytosine + H2O + H+ → Ammonium + Uracil in the cytosol. Cytosine deaminase (EC 3.5.4.1), encoded by codA. Rhea 20605, 20606; KEGG R00974; MetaNetX MNXR96927.
- ATP + CMP ⇌ ADP + CDP in the cytosol. Cytidylate kinase (CMP) (EC 2.7.4.25, 2.7.4.14), encoded by cmk. Rhea 11603, 11601; KEGG R00512; MetaNetX MNXR97047.
- ATP + CDP ⇌ ADP + CTP in the cytosol. Nucleoside-diphosphate kinase (ATP:CDP) (EC 2.7.4.6), encoded by ndk or adk. Rhea 25240, 25239; KEGG R00570; MetaNetX MNXR101936.
- CTP + H2O → CDP + H+ + Phosphate in the cytosol. Nucleoside-triphosphatase (CTP) (EC 3.6.1.5, 3.6.1.15), encoded by rsgA. Rhea 29389, 29387; KEGG R00569; MetaNetX MNXR102045.
- CDP + Reduced thioredoxin → DCDP + H2O + Oxidized thioredoxin in the cytosol. Ribonucleoside-diphosphate reductase (CDP) (EC 1.17.4.1), encoded by ((nrdA and nrdB) and trxA) or ((nrdA and nrdB) and trxC). KEGG R02024; MetaNetX MNXR104064.
- ATP + DCMP ⇌ ADP + DCDP in the cytosol. Cytidylate kinase (dCMP) (EC 2.7.4.13, 2.7.4.14, 2.7.4.25), encoded by cmk. Rhea 25096, 25094; KEGG R01665; MetaNetX MNXR97053.
- ATP + DCDP ⇌ ADP + DCTP in the cytosol. Nucleoside-diphosphate kinase (ATP:dCDP) (EC 2.7.4.6), encoded by adk or ndk. Rhea 27678, 27681; KEGG R02326; MetaNetX MNXR101939.
- DCTP + H2O + H+ → DUTP + Ammonium in the cytosol. DCTP deaminase (EC 3.5.4.13), encoded by dcd. Rhea 22683, 22681; KEGG R02325; MetaNetX MNXR97201.
- DUTP + H2O → DUMP + H+ + Diphosphate in the cytosol. DUTP diphosphatase (EC 3.6.1.-, 3.6.1.23, 3.6.1.9), encoded by dut or yfaO. Rhea 10251, 10249; KEGG R02100; MetaNetX MNXR97822.
- DUMP + H2O → Deoxyuridine + Phosphate in the cytosol. 5'-nucleotidase (dUMP) (EC 3.1.3.5, 3.1.3.89), encoded by yfbR or surE or yjjG. Rhea 29358, 29355; KEGG R02102; MetaNetX MNXR102028.
- ATP + Deoxyuridine → ADP + DUMP + H+ in the cytosol. Deoxyuridine kinase (ATP:Deoxyuridine) (EC 2.7.1.145, 2.7.1.21), encoded by tdk. Rhea 28209, 28206; KEGG R02099; MetaNetX MNXR97817.
- DUMP + 5,10-Methylenetetrahydrofolate → 7,8-Dihydrofolate + DTMP in the cytosol. Thymidylate synthase (EC 2.1.1.45), encoded by thyA. Rhea 12106, 12104; KEGG R02101; MetaNetX MNXR104889.
- ATP + DTMP ⇌ ADP + DTDP in the cytosol. DTMP kinase (EC 2.7.4.13, 2.7.4.12, 2.7.4.9), encoded by tmk. Rhea 13520, 13518; KEGG R02094; MetaNetX MNXR97804.
- ATP + DTDP ⇌ ADP + DTTP in the cytosol. Nucleoside-diphosphate kinase (ATP:dTDP) (EC 2.7.4.6), encoded by adk or ndk. Rhea 27682, 27684; KEGG R02093; MetaNetX MNXR101937.
- DTTP + H2O → DTMP + H+ + Diphosphate in the cytosol. Nucleoside triphosphate pyrophosphorylase (dttp) (EC 3.6.1.19, 3.6.1.9), encoded by mazG or yfaO. Rhea 28537, 28534; KEGG R11323; MetaNetX MNXR97809.
- DTMP + H2O → Phosphate + Thymidine in the cytosol. 5'-nucleotidase (dTMP) (EC 3.1.3.35, 3.1.3.89, 3.1.3.5), encoded by yfbR or surE or yjjG. Rhea 11081, 11083; KEGG R01569; MetaNetX MNXR102035.
- ATP + Thymidine → ADP + DTMP + H+ in the cytosol. Thymidine kinase (ATP:thymidine) (EC 2.7.1.145, 2.7.1.21), encoded by tdk. Rhea 19130, 19132; KEGG R01567; MetaNetX MNXR104885.
- ATP + DUMP ⇌ ADP + DUDP in the cytosol. Uridylate kinase (dUMP) (EC 2.7.4.13, 2.7.4.4, 2.7.4.9), encoded by pyrH. Rhea 30658, 30655; KEGG R02098; MetaNetX MNXR105160.
- ATP + DUDP ⇌ ADP + DUTP in the cytosol. Nucleoside-diphosphate kinase (ATP:dUDP) (EC 2.7.4.6), encoded by ndk or adk. Rhea 28584, 28583; KEGG R02331; MetaNetX MNXR101938.
- DCTP + H2O → DCMP + H+ + Diphosphate in the cytosol. Nucleoside triphosphate pyrophosphorylase (dctp) (EC 3.6.1.9, 3.6.1.12, 3.6.1.65), encoded by mazG or yfaO or nudG. Rhea 22637, 22636; KEGG R01668; MetaNetX MNXR97203.
- DCMP + H2O → Deoxycytidine + Phosphate in the cytosol. 5'-nucleotidase (dCMP) (EC 3.1.3.5, 3.1.3.89), encoded by surE or yfbR. Rhea 29364, 29365; KEGG R01664; MetaNetX MNXR102033.
- Deoxycytidine + H2O + H+ → Deoxyuridine + Ammonium in the cytosol. Deoxycytidine deaminase (EC 3.5.4.5), encoded by cdd. Rhea 13436, 13434; KEGG R02485; MetaNetX MNXR97207.
- CDP + Glutaredoxin (reduced) → DCDP + Glutaredoxin (oxidized) + H2O in the cytosol. Ribonucleoside-diphosphate reductase (CDP) (glutaredoxin), encoded by (grxA and (nrdE and nrdF)) or (grxC and (nrdE and nrdF)) or (ydhD and (nrdE and nrdF)) or (grxB and (nrdE and nrdF)). MetaNetX MNXR104065.
- CTP + H2O → CMP + H+ + Diphosphate in the cytosol. Nucleoside triphosphate pyrophosphorylase (ctp) (EC 3.6.1.8, 3.6.1.9, 3.6.1.65), encoded by nudG or mazG. Rhea 27765, 27763; KEGG R00515; MetaNetX MNXR102053.
- CTP + 2 Flavodoxin reduced + 2 H+ → DCTP + 2 Flavodoxin semi oxidized + H2O in the cytosol. Ribonucleoside-triphosphate reductase (CTP) (flavodoxin), encoded by (fldA and fpr and nrdD and nrdG) or (fldB and fpr and nrdD and nrdG) or (fldA and nrdD) or (fldB and nrdD). MetaNetX MNXR104078.
- P1,P4-Bis(5'-guanosyl) tetraphosphate + H2O → 2 GDP + 2 H+ in the cytosol. Gp4G hydrolase, encoded by apaH. Rhea 30204, 30205; MetaNetX MNXR100398.
- GTP + H2O + H+ → Ammonium + XTP in the cytosol. GTP amine hydrolysis (spontaneous), spontaneous (no gene). MetaNetX MNXR100459.
- H2O + XTP → H+ + Phosphate + XDP in the cytosol. Nucleoside-triphosphatase (XTP) (EC 3.6.1), encoded by yjjX. Rhea 28406, 28409; MetaNetX MNXR102041.
- H2O + XTP → H+ + Diphosphate + Xanthosine 5'-phosphate in the cytosol. Nucleoside triphosphate pyrophosphorylase (xtp) (EC 3.6.1.66, 3.6.1.-), encoded by yggV. Rhea 28613, 28610; KEGG R02720; MetaNetX MNXR102051.
- GTP → 3',5'-Cyclic GMP + Diphosphate in the cytosol. Guanylate cyclase (EC 4.6.1.2, 4.6.1.1), no gene assigned. Rhea 13668, 13667; KEGG R00434; MetaNetX MNXR100463.
- ATP + H+ + Nicotinate D-ribonucleotide ⇌ Deamino-NAD+ + Diphosphate in the cytosol. Nicotinate-nucleotide adenylyltransferase (EC 2.7.7.18, 2.7.7.1), encoded by nadD. Rhea 22863, 22861; KEGG R03005; MetaNetX MNXR101978.
- ATP + GDP ⇌ ADP + GTP in the cytosol. Nucleoside-diphosphate kinase (ATP:GDP) (EC 2.7.4.6), encoded by adk or ndk. Rhea 27689, 27686; KEGG R00330; MetaNetX MNXR96119.
- ATP + UDP ⇌ ADP + UTP in the cytosol. Nucleoside-diphosphate kinase (ATP:UDP) (EC 2.7.4.6), encoded by adk or ndk. Rhea 25101, 25098; KEGG R00156; MetaNetX MNXR101935.
- H2O + UTP → H+ + Diphosphate + UMP in the cytosol. Nucleoside triphosphate pyrophosphorylase (utp) (EC 3.6.1.8, 3.6.1.9), encoded by mazG. Rhea 29397, 29398; KEGG R00662; MetaNetX MNXR102055.
- 2 Flavodoxin reduced + 2 H+ + UTP → DUTP + 2 Flavodoxin semi oxidized + H2O in the cytosol. Ribonucleoside-triphosphate reductase (UTP) (flavodoxin), encoded by (fldA and fpr and nrdD and nrdG) or (fldB and fpr and nrdD and nrdG) or (fldA and nrdD) or (fldB and nrdD). MetaNetX MNXR104081.
- H2O + Xanthosine 5'-phosphate → Phosphate + Xanthosine in the periplasm. 5'-nucleotidase (XMP) (EC 3.1.3.5), encoded by ushA or aphA. Rhea 28532, 28530; KEGG R02719; MetaNetX MNXR102029.
- CMP + H2O → Cytidine + Phosphate in the periplasm. 5'-nucleotidase (CMP) (EC 3.1.3.5, 3.1.3.91), encoded by ushA or aphA. Rhea 29370, 29368; KEGG R00511; MetaNetX MNXR102034.
- DTMP + H2O → Phosphate + Thymidine in the periplasm. 5'-nucleotidase (dTMP) (EC 3.1.3.35, 3.1.3.89, 3.1.3.5), encoded by ushA or aphA. Rhea 11081, 11083; KEGG R01569; MetaNetX MNXR102035.
- H2O + IMP → Inosine + Phosphate in the periplasm. 5'-nucleotidase (IMP) (EC 3.1.3.5, 3.1.3.99), encoded by ushA or aphA. Rhea 27721, 27718; KEGG R01126; MetaNetX MNXR102030.
- DIMP C10H12N4O7P + H2O → Deoxyinosine + Phosphate in the periplasm. 5'-nucleotidase (dIMP) (periplasm), encoded by ushA or aphA. Rhea 29386, 29384; MetaNetX MNXR102031.
- DUMP + H2O → Deoxyuridine + Phosphate in the periplasm. 5'-nucleotidase (dUMP) (EC 3.1.3.5, 3.1.3.89), encoded by ushA or aphA. Rhea 29358, 29355; KEGG R02102; MetaNetX MNXR102028.
- DAMP + H2O → Deoxyadenosine + Phosphate in the periplasm. 5'-nucleotidase (dAMP) (EC 3.1.3.5, 3.1.3.89), encoded by ushA or aphA. Rhea 29371, 29374; KEGG R02088; MetaNetX MNXR102036.
- H2O + UMP → Phosphate + Uridine in the periplasm. 5'-nucleotidase (UMP) (EC 3.1.3.5), encoded by ushA or aphA. Rhea 29362, 29360; KEGG R00963; MetaNetX MNXR102032.
- AMP + H2O → Adenosine + Phosphate in the cytosol. 5'-nucleotidase (AMP) (EC 3.1.3.5), encoded by surE. Rhea 29376, 29378; KEGG R00183; MetaNetX MNXR102037.
- Adenosine + H2O + H+ → Inosine + Ammonium in the cytosol. Adenosine deaminase (EC 3.5.4.4), encoded by add. Rhea 24411, 24408; KEGG R01560; MetaNetX MNXR95432.
- Adenosine + ATP → ADP + AMP + H+ in the cytosol. Adenosine kinase (EC 2.7.1.74, 2.7.1.20), encoded by adk. Rhea 20827, 20824; KEGG R00185; MetaNetX MNXR95456.
- AMP + H2O → Adenosine + Phosphate in the periplasm. 5'-nucleotidase (AMP) (EC 3.1.3.5), encoded by ushA or aphA. Rhea 29376, 29378; KEGG R00183; MetaNetX MNXR102037.
- DCMP + H2O → Deoxycytidine + Phosphate in the periplasm. 5'-nucleotidase (dCMP) (EC 3.1.3.5, 3.1.3.89), encoded by ushA or aphA. Rhea 29364, 29365; KEGG R01664; MetaNetX MNXR102033.
- DGMP + H2O → Deoxyguanosine + Phosphate in the periplasm. 5'-nucleotidase (dGMP) (EC 3.1.3.5, 3.1.3.89), encoded by ushA or aphA. Rhea 29382, 29380; KEGG R01968; MetaNetX MNXR102038.
- CMP + H2O → Cytidine + Phosphate in the cytosol. 5'-nucleotidase (CMP) (EC 3.1.3.5, 3.1.3.91), encoded by surE. Rhea 29370, 29368; KEGG R00511; MetaNetX MNXR102034.
- Cytidine + H2O + H+ → Ammonium + Uridine in the cytosol. Cytidine deaminase (EC 3.5.4.5), encoded by cdd. Rhea 16069, 16070; KEGG R01878; MetaNetX MNXR97039.
- Cytidine + GTP → CMP + GDP + H+ in the cytosol. Cytidine kinase (GTP) (EC 2.7.1.48, 2.7.1.213), encoded by udk. Rhea 28165, 28164; KEGG R00517; MetaNetX MNXR97042.
- GMP + H2O → Guanosine + Phosphate in the periplasm. 5'-nucleotidase (GMP) (EC 3.1.3.5), encoded by ushA or aphA. Rhea 27715, 27716; KEGG R01227; MetaNetX MNXR100381.
- GTP + H2O → GDP + H+ + Phosphate in the cytosol. Nucleoside-triphosphatase (GTP) (EC 3.6.1.5, 3.6.5.5, 3.6.1.15, 3.6.5.3, 3.6.5.1, 3.6.5.2, 3.6.5.6, 3.6.5.4), encoded by rsgA. Rhea 19669, 19671; KEGG R00335; MetaNetX MNXR102043.
- GTP + H2O → GDP + H+ + Phosphate in the periplasm. Nucleoside-triphosphatase (GTP) (periplasm) (EC 3.6.1.5, 3.6.5.5, 3.6.1.15, 3.6.5.3, 3.6.5.1, 3.6.5.2, 3.6.5.6, 3.6.5.4), encoded by appA. Rhea 19669, 19671; KEGG R00335; MetaNetX MNXR102043.
- GTP + H2O → GMP + H+ + Diphosphate in the cytosol. Nucleoside triphosphate pyrophosphorylase (gtp) (EC 3.6.1.8, 3.6.1.-, 3.6.1.9), encoded by mutT or mazG. Rhea 29391, 29392; KEGG R00426; MetaNetX MNXR102052.
- ATP + H2O → AMP + H+ + Diphosphate in the cytosol. Nucleoside triphosphate pyrophosphorylase (atp) (EC 3.6.1.8, 3.6.1.9), encoded by mazG. Rhea 14248, 14247; KEGG R00087; MetaNetX MNXR102054.
- GTP + H2O → Guanosine + Inorganic triphosphate in the cytosol. Nucleoside triphosphate tripolyhydrolase, encoded by dgt. Rhea 30562, 30559; MetaNetX MNXR102058.
- ADP + Reduced thioredoxin → DADP + H2O + Oxidized thioredoxin in the cytosol. Ribonucleoside-diphosphate reductase (ADP) (EC 1.17.4.1), encoded by ((nrdA and nrdB) and trxC) or ((nrdA and nrdB) and trxA). KEGG R02017; MetaNetX MNXR104060.
- ATP + DAMP ⇌ ADP + DADP in the cytosol. Deoxyadenylate kinase (EC 2.7.4.11, 2.7.4.13, 2.7.4.3), encoded by adk. Rhea 23100, 23103; KEGG R01547; MetaNetX MNXR96117.
- ATP + DADP ⇌ ADP + DATP in the cytosol. Nucleoside-diphosphate kinase (ATP:dADP) (EC 2.7.4.6), encoded by adk or ndk. Rhea 27675, 27674; KEGG R01137; MetaNetX MNXR101940.
- DATP + H2O + H+ → DITP(4-) + Ammonium in the cytosol. DATP amine hydrolysis (spontaneous), spontaneous (no gene). MetaNetX MNXR97174.
- DITP(4-) + H2O → DIDP; 2'-deoxyinosine-5'-diphosphate(3-) + H+ + Phosphate in the cytosol. Nucleoside-triphosphatase (dITP), encoded by yjjX. Rhea 30862, 30860; MetaNetX MNXR102040.
- DITP(4-) + H2O → DIMP C10H12N4O7P + H+ + Diphosphate in the cytosol. Nucleoside triphosphate pyrophosphorylase (ditp) (EC 3.6.1.66, 3.6.1.-), encoded by yggV. Rhea 28343, 28342; KEGG R03531; MetaNetX MNXR102050.
- DIMP C10H12N4O7P + H2O → Deoxyinosine + Phosphate in the cytosol. 5'-nucleotidase (dIMP), encoded by yfbR or surE. Rhea 29386, 29384; MetaNetX MNXR102031.
- DATP + H2O → DAMP + H+ + Diphosphate in the cytosol. Nucleoside triphosphate pyrophosphorylase (datp) (EC 3.6.1.19, 3.6.1.9), encoded by mazG or nudB. Rhea 28336, 28337; MetaNetX MNXR97173.
- DAMP + H2O → Deoxyadenosine + Phosphate in the cytosol. 5'-nucleotidase (dAMP) (EC 3.1.3.5, 3.1.3.89), encoded by yfbR or surE. Rhea 29371, 29374; KEGG R02088; MetaNetX MNXR102036.
- Deoxyadenosine + H2O + H+ → Deoxyinosine + Ammonium in the cytosol. Deoxyadenosine deaminase (EC 3.5.4.4), encoded by add. Rhea 28193, 28190; KEGG R02556; MetaNetX MNXR97076.
- ADP + Glutaredoxin (reduced) → DADP + Glutaredoxin (oxidized) + H2O in the cytosol. Ribonucleoside-diphosphate reductase (ADP) (glutaredoxin), encoded by (grxB and (nrdE and nrdF)) or (grxC and (nrdE and nrdF)) or (ydhD and (nrdE and nrdF)) or (grxA and (nrdE and nrdF)). MetaNetX MNXR104061.
- GDP + Reduced thioredoxin → DGDP + H2O + Oxidized thioredoxin in the cytosol. Ribonucleoside-diphosphate reductase (GDP) (EC 1.17.4.1), encoded by ((nrdA and nrdB) and trxA) or ((nrdA and nrdB) and trxC). KEGG R02019; MetaNetX MNXR104062.
- ATP + DGMP ⇌ ADP + DGDP in the cytosol. Deoxyguanylate kinase (dGMP:ATP) (EC 2.7.4.13, 2.7.4.12, 2.7.4.8), encoded by gmk. Rhea 12697, 12699; KEGG R02090; MetaNetX MNXR97320.
- ATP + DGDP ⇌ ADP + DGTP in the cytosol. Nucleoside-diphosphate kinase (ATP:dGDP) (EC 2.7.4.6), encoded by adk or ndk. Rhea 27692, 27690; KEGG R01857; MetaNetX MNXR96118.
- DGTP + H2O → DGMP + H+ + Diphosphate in the cytosol. Nucleoside triphosphate pyrophosphorylase (dgtp) (EC 3.6.1.-, 3.6.1.19, 3.6.1.9), encoded by mutT or mazG. Rhea 28364, 28363; KEGG R01855; MetaNetX MNXR102049.
- DGMP + H2O → Deoxyguanosine + Phosphate in the cytosol. 5'-nucleotidase (dGMP) (EC 3.1.3.5, 3.1.3.89), encoded by yfbR or surE. Rhea 29382, 29380; KEGG R01968; MetaNetX MNXR102038.
- DGTP + H2O → Deoxyguanosine + Inorganic triphosphate in the cytosol. Nucleoside triphosphate tripolyhydrolase (EC 3.1.5.1), encoded by dgt. Rhea 15196, 15195; KEGG R01856; MetaNetX MNXR102057.
- GDP + Glutaredoxin (reduced) → DGDP + Glutaredoxin (oxidized) + H2O in the cytosol. Ribonucleoside-diphosphate reductase (GDP) (glutaredoxin), encoded by (grxA and (nrdE and nrdF)) or (grxC and (nrdE and nrdF)) or (grxB and (nrdE and nrdF)) or (ydhD and (nrdE and nrdF)). MetaNetX MNXR104063.
- Reduced thioredoxin + UDP → DUDP + H2O + Oxidized thioredoxin in the cytosol. Ribonucleoside-diphosphate reductase (UDP) (EC 1.17.4.1), encoded by ((nrdA and nrdB) and trxA) or ((nrdA and nrdB) and trxC). KEGG R02018; MetaNetX MNXR104066.
- Glutaredoxin (reduced) + UDP → DUDP + Glutaredoxin (oxidized) + H2O in the cytosol. Ribonucleoside-diphosphate reductase (UDP) (glutaredoxin), encoded by (grxA and (nrdE and nrdF)) or (grxB and (nrdE and nrdF)) or (grxC and (nrdE and nrdF)) or (ydhD and (nrdE and nrdF)). MetaNetX MNXR104067.
- ATP + 2 Flavodoxin reduced + 2 H+ → DATP + 2 Flavodoxin semi oxidized + H2O in the cytosol. Ribonucleoside-triphosphate reductase (ATP) (flavodoxin), encoded by (fldA and fpr and nrdD and nrdG) or (fldB and fpr and nrdD and nrdG) or (fldA and nrdD) or (fldB and nrdD). MetaNetX MNXR104072.
- 2 Flavodoxin reduced + GTP + 2 H+ → DGTP + 2 Flavodoxin semi oxidized + H2O in the cytosol. Ribonucleoside-triphosphate reductase (GTP) (flavodoxin), encoded by (fldA and fpr and nrdD and nrdG) or (fldB and fpr and nrdD and nrdG) or (fldA and nrdD) or (fldB and nrdD). MetaNetX MNXR104075.